HisR regulon
Oceanobacillus iheyensis HTE831, RegPrecise 3

Biological process: Histidine biosynthesis
Effector: Histidine
Regulator family: TrpR
Regulator locus tag: OB0753
Regulog: HisR - Bacillales
Regulator type: Transcription factor
Regulation mode: repressor
Size: 10 genes in 2 operons
Method: comparative genomics reconstruction; positions are relative to the first gene's start codon

Regulated operons:
- hisZ-hisG-hisD-hisB-hisH-hisA-hisF-hisIE-hisC. Site: AACTTTACTTAGATAAAGTG at -66 (score 4.8). Genes: hisZ (OB0553): ATP phosphoribosyltransferase regulatory subunit (EC 2.4.2.17); hisG (OB0552): ATP phosphoribosyltransferase catalytic subunit (EC 2.4.2.17); hisD (OB0551): Histidinol dehydrogenase (EC 1.1.1.23); hisB (OB0550): Imidazoleglycerol-phosphate dehydratase (EC 4.2.1.19); hisH (OB0549): Imidazole glycerol phosphate synthase amidotransferase subunit (EC 2.4.2.-); hisA (OB0548): Phosphoribosylformimino-5-aminoimidazole carboxamide ribotide isomerase (EC 5.3.1.16); hisF (OB0547): Imidazole glycerol phosphate synthase cyclase subunit (EC 4.1.3.-); hisIE (OB0546): Phosphoribosyl-AMP cyclohydrolase (EC 3.5.4.19) / Phosphoribosyl-ATP pyrophosphatase (EC 3.6.1.31); hisC (OB0545): Histidinol-phosphate aminotransferase (EC 2.6.1.9).
- yuiF. Site: TGCTTTATCATGATGAAGTA at -50 (score 4.8). Genes: yuiF (OB0879): Histidine permease.
